# 6-phosphofructokinase II (6-phosphofructokinase II , pfkB, UniProt P06999)

Organism: Escherichia coli K-12
Copies in the complex: 2

## Reactions catalysed
D-tagatofuranose 6-phosphate + Adenosine triphosphate => Adenosine diphosphate + Hydrogen Ion + D-Tagatofuranose 1,6-bisphosphate